Possible Homo sapiens genes, matched automatically to the figure's text: STAT3, STAT4, STAT2, STAT5A, STAT5B, STAT6, MTOR, NOTCH1, NOTCH3, NOTCH4, STAT1, NOTCH2

Caption: The role of autophagy on biliary epithelium differentiation and homeostasis. Autophagy is involved in the maintenance and functions of progenitory cells in the liver (HPC). It negatively correlates with biliary tree formation, it decreases in the early stages of HPC development while it increases in the late stages. HPC differentiation to cholangiocyte is controlled by the Notch signaling pathway. In cholangiocytes, the under nutrient-rich condition or absence of rapamycin, mTOR blocks autophagy resulting in an increased Notch-STAT3 cascade signaling pathway and promoting cellular differentiation. On the contrary, autophagy induction via rapamycin (an mTOR inhibitor) or nutrient deprivation attenuates the Notch signaling pathway resulting in a reduced biliary differentiation.
Paper: The Role of Autophagy in Liver Epithelial Cells and Its Impact on Systemic Homeostasis. Luana Tomaipitinca, et al. Nutrients. 2019 Apr;11(4):827. PMC6521167, Figure 5
Pathway figure: Autophagy on biliary epithelium differentiation and homeostasis
